EC 3.4.24.16: neurolysin (BRENDA) (part 3 of 6)
Reaction: Preferential cleavage in neurotensin: Pro10-/-Tyr

Inhibitors (-) (continued):
- dithiothreitol; Sus scrofa, Rattus norvegicus, Homo sapiens [Rioli 1998, Barelli 1988, Krause 1997, Vincent 1997, Serizawa 1995, Dauch 1995, Barelli 1993]
- dynorphin A(1-13); Rattus norvegicus [Barrett 1995]
- dynorphin A1-13 (inhibits hydrolysis of 7-methoxycoumarin-4-acetyl-Pro-Leu-Gly-Pro-D-Lys-(2,4-dinitrophenyl)); Rattus norvegicus [Rioli 2003]
- dynorphin(1-8) (degradation of 3-carboxy-7-methoxycoumaryl-Pro-Leu-Gly-Pro-D-Lys-dinitrophenyl); Rattus norvegicus [Vincent 1997]
- dynorphin(1-9) (degradation of 3-carboxy-7-methoxycoumaryl-Pro-Leu-Gly-Pro-D-Lys-dinitrophenyl); Rattus norvegicus [Vincent 1997]
- EDTA; Rattus norvegicus, Sus scrofa, Homo sapiens [Dahms 1992, Barrett 1995, Vincent 1996a, Krause 1997, Rodd 1995, Vincent 1997, Barelli 1993, Barrett 2004]
- EDTA (1 mM, 51% inhibition); Rattus norvegicus [Checler 1986]
- EDTA (complete inhibition at 4 mg/ml); Rattus norvegicus [Kadonosono 2007a]
- EDTA (reactivation by Zn2+); Rattus norvegicus [Barelli 1988]
- H-Cys1-Thr-Thr-His-Trp-Gly-Phe-Thr-Leu-Cys10-OH; Rattus norvegicus [Kadonosono 2007a]
- HgCl2; Rattus norvegicus [Serizawa 1995]
- HONHCO-CH2-CH(CH2-C6H5)CO-Ile-Ala (potent and selective inhibitor of neurolysin); Rattus norvegicus [Barrett 2004]
- iodoacetamide (10 mM, 15% inactivation); Sus scrofa [Vincent 1996a]
- iodoacetamide (10 mM, 22% inactivation); Homo sapiens [Vincent 1996a]
- JA-2 (almost complete inhibition at 0.003 mM); Mus musculus [Paschoalin 2007]
- JA-2 (i.e. N-[1-(R,S)-carboxy-3-phenylpropyl]Ala-Aib-Tyrp-aminobenzoate, the aromatic ring of Tyr605 was an important anchor for its interaction with wild-type TOP); Rattus norvegicus [Machado 2007]
- JMV390-1; Canis lupus familiaris, Homo sapiens, Mus musculus [Kitabgi 2006]
- kinetensin (degradation of 3-carboxy-7-methoxycoumaryl-Pro-Leu-Gly-Pro-D-Lys-dinitrophenyl); Rattus norvegicus [Vincent 1997]
- leupeptin (1 mM, 22% inhibition); Sus scrofa [Vincent 1996a]
- leupeptin (11% inhibition); Homo sapiens [Vincent 1996a]
- LVVYPWTQRY (inhibits hydrolysis of 7-methoxycoumarin-4-acetyl-Pro-Leu-Gly-Pro-D-Lys-(2,4-dinitrophenyl)); Rattus norvegicus [Rioli 2003]
- Mcc-Pro-Leu (Nln-mediated hydrolysis of Mcc-Pro-Leu-Gly-Pro-D-Lys-Dnp yields a degradation product that triggers a product inhibition); Mus musculus [Checler 2018]
- Mcc-Pro-Leu (Nln-mediated hydrolysis of Mcc-Pro-Leu-Gly-Pro-D-Lys-Dnp yields a degradation product that triggers a relatively product inhibition); Sus scrofa [Checler 2018]
- Mcc-Pro-Leu (Nln-mediated hydrolysis of Mcc-Pro-Leu-Gly-Pro-D-Lys-Dnp yields a degradation product that triggers product inhibition); Bos taurus [Checler 2018]
- Mcc-Pro-Leu (Nln-mediated hydrolysis of QFS yields a degradation product that triggers a relatively product inhibition); Homo sapiens, Rattus norvegicus [Checler 2018]
- molecular inhibitors of Gbetagama-dimer function (strain-dependent increases in EP24.16 activity are substantially attenuated by betaARK.ct by 86.4%); Bos taurus [Cotter 2004]
- molecular inhibitors of Gialpha-subunit function (force-dependent increase in cellular EP24.16 activity is strongly attenuated by Gialpha1-G202T by 69.6% and Gialpha2-G203T by 101.7%, whereas Gialpha2-G202T has no significant effect); Bos taurus [Cotter 2004]
- N-(1(R,S)-carboxy-3-phenylpropyl)-Ala-Ala-Tyr-p-aminobenzoate (inhibits EP24.16 resulting in a 1000fold increase in type-2 BK receptor sensitivity to bradykinin as measured by inositol phosphate accumulation); Rattus norvegicus [Jeske 2006]
- N-(phenylethylphosphonyl)-Gly-L-Pro-L-aminohexanoic acid; Rattus norvegicus [Checler 1993]
- N-(phenylethylphosphonyl)-Gly-Pro-L-norleucine; Rattus norvegicus [Barrett 1995]
- N-[1-(RS)-carboxy-3-phenylpropyl]-Ala-Ala-Phe-4-aminobenzoate; Rattus norvegicus [Barrett 1995, Rodd 1995]
- N-[1-(RS)-carboxy-3-phenylpropyl]-Ala-Ala-Tyr-4-aminobenzoate; Rattus norvegicus [Barrett 1995, Vincent 1997]
- N-[1-(RS)-carboxy-3-phenylpropyl]-Ala-Pro-Phe-4-aminobenzoate; Rattus norvegicus [Barrett 1995]
- NEM; Rattus norvegicus [Serizawa 1995]
- Neuromedin N; Rattus norvegicus [Checler 1986]
- Neuromedin N (degradation of 3-carboxy-7-methoxycoumaryl-Pro-Leu-Gly-Pro-D-Lys-dinitrophenyl); Rattus norvegicus [Vincent 1997]
- neurotensin (inhibits degradation of 3-carboxy-7-methoxycoumaryl-Pro-Leu-Gly-Pro-D-Lys-dinitrophenyl); Rattus norvegicus [Vincent 1997]
- neurotensin (inhibits degradation of tritiated neurotensin); Rattus norvegicus [Barelli 1988]
- neurotensin(8-13) (degradation of tritiated neurotensin); Rattus norvegicus [Barelli 1988]
- neurotensin(9-13); Rattus norvegicus [Barelli 1988]
- neurotensin(9-13) (the shortest neurotensin partial sequence that is able to fully inhibit neurotensin degradation); Rattus norvegicus [Checler 1986]
- NF023 (attenuates the strain-dependent elevation of endopeptidase activity by 82.2%); Bos taurus [Cotter 2004]
- o-phenanthroline (complete inhibition at 4 mM); Mus musculus [Paschoalin 2007]
- o-phenanthroline (strong inhibition); Canis lupus familiaris, Homo sapiens, Mus musculus [Kitabgi 2006]
- PCMB; Rattus norvegicus [Serizawa 1995]
- phosphodiepryl 03; Canis lupus familiaris [Barelli 1994]
- phosphodiepryl 08; Canis lupus familiaris, Homo sapiens, Mus musculus [Kitabgi 2006]
- phosphodiepryl 21; Canis lupus familiaris, Homo sapiens, Mus musculus [Kitabgi 2006]
- phosphodiepryl 33; Canis lupus familiaris, Homo sapiens, Mus musculus [Kitabgi 2006]
- Pro-DL-Phe-Psi(PO2CH2)-Gly-Pro-NH2; Rattus norvegicus [Vincent 1997]
- Pro-Ile; Rattus norvegicus, Sus scrofa, Homo sapiens, Canis lupus familiaris, Bos taurus, Mus musculus [Dahms 1992, Rioli 1998, Vincent 1996a, Krause 1997, Rodd 1995, Barelli 1994, Vincent 1997, Serizawa 1995, Dauch 1995, Lorenzon 2010, Checler 2018]
- Pro-Ile (48% inhibition at 1 mM); Mus musculus [Paschoalin 2007]
- Pro-Ile (causes a 100fold leftward shift in the concentration response curve for bradykinin-induced inositol phosphate generation, moreover leads to a potentiation of bradykinin-induced reduction in protein kinase B activity); Rattus norvegicus [Jeske 2006]
- Pro-Ile (most potent specific inhibitor); Rattus norvegicus [Dauch 1991]
- Pro-Ile (selective inhibitor of neurolysin, inhibition by milimolar concentrations); Rattus norvegicus [Barrett 2004]
- Pro-L-PhePsi(PO2CH2)Gly-Pro; Bos taurus, Homo sapiens, Mus musculus, Rattus norvegicus, Sus scrofa [Checler 2018]
- Pro-Phe-PSI(PO2CH2)Gly-Pro (potent and selective inhibitor of neurolysin); Rattus norvegicus [Barrett 2004]
- Pro-Phe-PSI(PO2CH2)Leu-Pro-NH2 (potent and selective inhibitor of neurolysin); Rattus norvegicus [Barrett 2004]
- Pro-Xaa dipeptides (most potent inhibitors, Xaa-Pro dipeptides are ineffective); Rattus norvegicus [Barelli 1988]
- PTX (completely attenuates the cyclic strain-dependent increase in endopeptidase activity); Bos taurus [Cotter 2004]
- PVNFKFLSH (inhibits hydrolysis of 7-methoxycoumarin-4-acetyl-Pro-Leu-Gly-Pro-D-Lys-(2,4-dinitrophenyl)); Rattus norvegicus [Rioli 2003]
- S-nitroso-N-acetylpenicillamine (inhibition is prevented by DTT); Mus musculus [Paschoalin 2007]
- Somatostatin (weak); Rattus norvegicus [Checler 1986]
- Substance P (degradation of 3-carboxy-7-methoxycoumaryl-Pro-Leu-Gly-Pro-D-Lys-dinitrophenyl); Rattus norvegicus [Vincent 1997]
- Substance P (weak); Rattus norvegicus [Checler 1986]
- Tuftsin (weak); Rattus norvegicus [Checler 1986]
- VVYPWTQRY (inhibits hydrolysis of 7-methoxycoumarin-4-acetyl-Pro-Leu-Gly-Pro-D-Lys-(2,4-dinitrophenyl)); Rattus norvegicus [Rioli 2003]
- Xenopsin; Rattus norvegicus [Checler 1986]
- Xenopsin (degradation of 3-carboxy-7-methoxycoumaryl-Pro-Leu-Gly-Pro-D-Lys-dinitrophenyl); Rattus norvegicus [Vincent 1997]
- Zn2+; Rattus norvegicus, Homo sapiens [Barelli 1988, Krause 1997, Barelli 1993]
- Zn2+ (1 mM); Rattus norvegicus, Sus scrofa [Dahms 1992]

Ki:
- peptide phosphorylation largely changes the kinetics of interaction and degredation by EP24.16 [Machado 2006]
- 0.000022 mM for dynorphin A1-13 (inhibition of hydrolysis of 7-methoxycoumarin-4-acetyl-Pro-Leu-Gly-Pro-D-Lys-(2,4-dinitrophenyl)); Rattus norvegicus [Rioli 2003]
- 0.00201 mM for LVVYPWTQRY (inhibition of hydrolysis of 7-methoxycoumarin-4-acetyl-Pro-Leu-Gly-Pro-D-Lys-(2,4-dinitrophenyl)); Rattus norvegicus [Rioli 2003]
- 0.00343 mM for PVNFKFLSH (inhibition of hydrolysis of 7-methoxycoumarin-4-acetyl-Pro-Leu-Gly-Pro-D-Lys-(2,4-dinitrophenyl)); Rattus norvegicus [Rioli 2003]
- 0.00535 mM for angiotensin I (inhibition of hydrolysis of 7-methoxycoumarin-4-acetyl-Pro-Leu-Gly-Pro-D-Lys-(2,4-dinitrophenyl)); Rattus norvegicus [Rioli 2003]
- 0.00704 mM for VVYPWTQRY (inhibition of hydrolysis of 7-methoxycoumarin-4-acetyl-Pro-Leu-Gly-Pro-D-Lys-(2,4-dinitrophenyl)); Rattus norvegicus [Rioli 2003]
- 0.00795 mM for angiotensin II (inhibition of hydrolysis of 7-methoxycoumarin-4-acetyl-Pro-Leu-Gly-Pro-D-Lys-(2,4-dinitrophenyl)); Rattus norvegicus [Rioli 2003]
- 0.00811 mM for bradykinin (inhibition of hydrolysis of 7-methoxycoumarin-4-acetyl-Pro-Leu-Gly-Pro-D-Lys-(2,4-dinitrophenyl)); Rattus norvegicus [Rioli 2003]

IC50:
- 0.0066 mM for 1-adamantan-2-yl-3-[2-[2,3-bis-(2-chloro-phenyl)-pyrazolidin-1-yl]-2-oxo-ethyl]-urea (pH 7.5, 37°C); Rattus norvegicus [Hines 2014]
- 0.0075 mM for 3-[(2S)-1-[(3R)-3-(2-chlorophenyl)-2-(2-fluorophenyl)pyrazolidin-1-yl]-1-oxopropan-2-yl]-1-(adamantan-2-yl)urea (pH 7.5, 37°C); Rattus norvegicus [Hines 2014]

KM:
- Km-values for the reaction with angiotensin I analogs; Rattus norvegicus [Rodd 1995]
- 0.00003 mM for (o-aminobenzoyl)-GFSPRRQ-(N-(2,4-dinitrophenyl)ethylenediamine) (pH 7.4, 37°C); Sus scrofa [Oliveira 2001b]
- 0.00012 mM for (o-aminobenzoyl)-GFSPARQ-(N-(2,4-dinitrophenyl)ethylenediamine) (pH 7.4, 37°C); Sus scrofa [Oliveira 2001b]
- 0.00015 mM for (o-aminobenzoyl)-GFSPFRN-(N-(2,4-dinitrophenyl)ethylenediamine) (pH 7.4, 37°C); Sus scrofa [Oliveira 2001b]
- 0.00018 mM for (o-aminobenzoyl)-GFIPFRQ-(N-(2,4-dinitrophenyl)ethylenediamine) (pH 7.4, 37°C); Sus scrofa [Oliveira 2001b]
- 0.00018 mM for (o-aminobenzoyl)-GFSPFRE-(N-(2,4-dinitrophenyl)ethylenediamine) (pH 7.4, 37°C); Sus scrofa [Oliveira 2001b]
- 0.00019 mM for (o-aminobenzoyl)-GFLPFRQ-(N-(2,4-dinitrophenyl)ethylenediamine) (pH 7.4, 37°C); Sus scrofa [Oliveira 2001b]
- 0.0002 mM for (o-aminobenzoyl)-GFSPNRQ-(N-(2,4-dinitrophenyl)ethylenediamine) (pH 7.4, 37°C); Sus scrofa [Oliveira 2001b]
- 0.00021 mM for (o-aminobenzoyl)-GFSPFRR-(N-(2,4-dinitrophenyl)ethylenediamine) (pH 7.4, 37°C); Sus scrofa [Oliveira 2001b]
- 0.00021 mM for (o-aminobenzoyl)-GFSPHRQ-(N-(2,4-dinitrophenyl)ethylenediamine) (pH 7.4, 37°C); Sus scrofa [Oliveira 2001b]
- 0.00022 mM for (o-aminobenzoyl)-GFSPERQ-(N-(2,4-dinitrophenyl)ethylenediamine) (pH 7.4, 37°C); Sus scrofa [Oliveira 2001b]
- 0.00022 mM for (o-aminobenzoyl)-GFSPFRF-(N-(2,4-dinitrophenyl)ethylenediamine) (pH 7.4, 37°C); Sus scrofa [Oliveira 2001b]
- 0.00023 mM for (o-aminobenzoyl)-GFSPFDQ-(N-(2,4-dinitrophenyl)ethylenediamine) (pH 7.4, 37°C); Sus scrofa [Oliveira 2001b]
- 0.00025 mM for (o-aminobenzoyl)-NKPRRAQ-(N-(2,4-dinitrophenyl)ethylenediamine) (pH 8.0, 37°C, hydrolysis of R-R bond); Sus scrofa [Oliveira 2001a]
- 0.0003 mM for (o-aminobenzoyl)-GFDPFRQ-(N-(2,4-dinitrophenyl)ethylenediamine) (pH 7.4, 37°C); Sus scrofa [Oliveira 2001b]
- 0.00032 mM for (o-aminobenzoyl)-RFSPFRQ-(N-(2,4-dinitrophenyl)ethylenediamine) (pH 7.4, 37°C); Sus scrofa [Oliveira 2001b]
- 0.00033 mM for (o-aminobenzoyl)-GFHPFRQ-(N-(2,4-dinitrophenyl)ethylenediamine) (pH 7.4, 37°C); Sus scrofa [Oliveira 2001b]
- 0.00033 mM for (o-aminobenzoyl)-HFSPFRQ-(N-(2,4-dinitrophenyl)ethylenediamine) (pH 7.4, 37°C); Sus scrofa [Oliveira 2001b]
- 0.00033 mM for (o-aminobenzoyl)-QFSPFRQ-(N-(2,4-dinitrophenyl)ethylenediamine) (pH 7.4, 37°C); Sus scrofa [Oliveira 2001b]
- 0.00039 mM for (o-aminobenzoyl)-GFRPFRQ-(N-(2,4-dinitrophenyl)ethylenediamine) (pH 7.4, 37°C); Sus scrofa [Oliveira 2001b]
- 0.00042 mM for (o-aminobenzoyl)-GFSPFIQ-(N-(2,4-dinitrophenyl)ethylenediamine) (pH 7.4, 37°C); Sus scrofa [Oliveira 2001b]
- 0.00044 mM for (o-aminobenzoyl)-GFSPFRI-(N-(2,4-dinitrophenyl)ethylenediamine) (pH 7.4, 37°C); Sus scrofa [Oliveira 2001b]
- 0.00044 mM for (o-aminobenzoyl)-LYENKPRRPQ-(N-(2,4-dinitrophenyl)ethylenediamine) (pH 8.0, 37°C, hydrolysis of R-R bond); Sus scrofa [Oliveira 2001a]
- 0.00045 mM for (o-aminobenzoyl)-GFNPFRQ-(N-(2,4-dinitrophenyl)ethylenediamine) (pH 7.4, 37°C); Sus scrofa [Oliveira 2001b]
- 0.00047 mM for (o-aminobenzoyl)-GGFLPRRPQ-(N-(2,4-dinitrophenyl)ethylenediamine) (pH 8.0, 37°C, hydrolysis of R-R bond); Sus scrofa [Oliveira 2001a]
- 0.00048 mM for (o-aminobenzoyl)-SFSPFRQ-(N-(2,4-dinitrophenyl)ethylenediamine) (pH 7.4, 37°C); Sus scrofa [Oliveira 2001b]
- 0.0005 mM for (o-aminobenzoyl)-GGFLRRAQ-(N-(2,4-dinitrophenyl)ethylenediamine) (pH 7.4. 37°C); Sus scrofa [Oliveira 2002]
- 0.00055 mM for (o-aminobenzoyl)-GFSPFPQ-(N-(2,4-dinitrophenyl)ethylenediamine) (pH 7.4, 37°C); Sus scrofa [Oliveira 2001b]
- 0.00056 mM for (o-aminobenzoyl)-NKPARPQ-(N-(2,4-dinitrophenyl)ethylenediamine) (pH 8.0, 37°C, hydrolysis of R-R bond); Sus scrofa [Oliveira 2001a]
- 0.00058 mM for (o-aminobenzoyl)-GFSPFRQ-(N-(2,4-dinitrophenyl)ethylenediamine) (pH 7.4, 37°C); Sus scrofa [Oliveira 2001b]
- 0.00058 mM for (o-aminobenzoyl)-GFSRFRQ-(N-(2,4-dinitrophenyl)ethylenediamine) (pH 7.4, 37°C); Sus scrofa [Oliveira 2001b]
- 0.0006 mM for (o-aminobenzoyl)-GGFLRRYQ-(N-(2,4-dinitrophenyl)ethylenediamine) (pH 7.4. 37°C); Sus scrofa [Oliveira 2002]
- 0.0006 mM for 2-aminobenzoyl-GFSPFRQ-(N-2,4-dinitrophenyl)ethylenediamine (pH 7.4, 37°C, recombinant GST-tagged wild-type enzyme); Rattus norvegicus [Machado 2007]
- 0.00064 mM for (o-aminobenzoyl)-EFSPFRQ-(N-(2,4-dinitrophenyl)ethylenediamine) (pH 7.4, 37°C); Sus scrofa [Oliveira 2001b]
- 0.00065 mM for (o-aminobenzoyl)-GFSPFRS-(N-(2,4-dinitrophenyl)ethylenediamine) (pH 7.4, 37°C); Sus scrofa [Oliveira 2001b]
- 0.0007 mM for (o-aminobenzoyl)-GGFLRRFQ-(N-(2,4-dinitrophenyl)ethylenediamine) (pH 7.4. 37°C); Sus scrofa [Oliveira 2002]
- 0.0007 mM for (o-aminobenzoyl)-GGFLRRLQ-(N-(2,4-dinitrophenyl)ethylenediamine) (pH 7.4. 37°C); Sus scrofa [Oliveira 2002]
- 0.0007 mM for 2-aminobenzoyl-GFSPFRQ-(N-2,4-dinitrophenyl)ethylenediamine (pH 7.4, 37°C, recombinant GST-tagged mutant Y606F); Rattus norvegicus [Machado 2007]
- 0.00078 mM for (o-aminobenzoyl)-GFSPSRQ-(N-(2,4-dinitrophenyl)ethylenediamine) (pH 7.4, 37°C); Sus scrofa [Oliveira 2001b]
- 0.0008 mM for Abz-GFSIFRQEDDnp (pH 7.4, 37°C, recombinant GST-tagged mutant G608A); Rattus norvegicus [Machado 2007]
- 0.0008 mM for Abz-GFSIFRQEDDnp (pH 7.4, 37°C, recombinant GST-tagged wild-type enzyme); Rattus norvegicus [Machado 2007]
- 0.0008 mM for Abz-GFSRFRQEDDnp (pH 7.4, 37°C, recombinant GST-tagged mutant G608A); Rattus norvegicus [Machado 2007]
- 0.0008 mM for Abz-GFSWFRQEDDnp (pH 7.4, 37°C, recombinant GST-tagged wild-type enzyme); Rattus norvegicus [Machado 2007]
- 0.00082 mM for (o-aminobenzoyl)-NKPRAPQ-(N-(2,4-dinitrophenyl)ethylenediamine) (pH 8.0, 37°C, hydrolysis of R-R bond); Sus scrofa [Oliveira 2001a]
- 0.00083 mM for (o-aminobenzoyl)-FFSPFRQ-(N-(2,4-dinitrophenyl)ethylenediamine) (pH 7.4, 37°C); Sus scrofa [Oliveira 2001b]
- 0.00085 mM for (o-aminobenzoyl)-GFSIFRQ-(N-(2,4-dinitrophenyl)ethylenediamine) (pH 7.4, 37°C); Sus scrofa [Oliveira 2001b]
- 0.00087 mM for (o-aminobenzoyl)-GFAPFRQ-(N-(2,4-dinitrophenyl)ethylenediamine) (pH 7.4, 37°C); Sus scrofa [Oliveira 2001b]
- 0.0009 mM for Abz-GFSAFRQEDDnp (pH 7.4, 37°C, recombinant GST-tagged mutant G608A); Rattus norvegicus [Machado 2007]
- 0.00091 mM for (o-aminobenzoyl)-GFSPIRQ-(N-(2,4-dinitrophenyl)ethylenediamine) (pH 7.4, 37°C); Sus scrofa [Oliveira 2001b]
- 0.00095 mM for (o-aminobenzoyl)-GFSPFAQ-(N-(2,4-dinitrophenyl)ethylenediamine) (pH 7.4, 37°C); Sus scrofa [Oliveira 2001b]
- 0.00103 mM for (o-aminobenzoyl)-NAPRRPQ-(N-(2,4-dinitrophenyl)ethylenediamine) (pH 8.0, 37°C, hydrolysis of R-R bond); Sus scrofa [Oliveira 2001a]
- 0.0011 mM for (o-aminobenzoyl)-GFFPFRQ-(N-(2,4-dinitrophenyl)ethylenediamine) (pH 7.4, 37°C); Sus scrofa [Oliveira 2001b]
- 0.0011 mM for (o-aminobenzoyl)-GFSAFRQ-(N-(2,4-dinitrophenyl)ethylenediamine) (pH 7.4, 37°C); Sus scrofa [Oliveira 2001b]
- 0.0011 mM for (o-aminobenzoyl)-GFSPFEQ-(N-(2,4-dinitrophenyl)ethylenediamine) (pH 7.4, 37°C); Sus scrofa [Oliveira 2001b]
- 0.0011 mM for (o-aminobenzoyl)-GFSPFRA-(N-(2,4-dinitrophenyl)ethylenediamine) (pH 7.4, 37°C); Sus scrofa [Oliveira 2001b]
- 0.0011 mM for (o-aminobenzoyl)-GFSPFSQ-(N-(2,4-dinitrophenyl)ethylenediamine) (pH 7.4, 37°C); Sus scrofa [Oliveira 2001b]
- 0.0011 mM for (o-aminobenzoyl)-GFSPPRQ-(N-(2,4-dinitrophenyl)ethylenediamine) (pH 7.4, 37°C); Sus scrofa [Oliveira 2001b]
- 0.0011 mM for Abz-GFSAFRQEDDnp (pH 7.4, 37°C, recombinant GST-tagged wild-type enzyme); Rattus norvegicus [Machado 2007]
- 0.00115 mM for (o-aminobenzoyl)-AKPRRPQ-(N-(2,4-dinitrophenyl)ethylenediamine) (pH 8.0, 37°C, hydrolysis of R-R bond); Sus scrofa [Oliveira 2001a]
- 0.00119 mM for (o-aminobenzoyl)-NKPRRPQ-(N-(2,4-dinitrophenyl)ethylenediamine) (pH 8.0, 37°C, hydrolysis of R-R bond); Sus scrofa [Oliveira 2001a]
- 0.0012 mM for (o-aminobenzoyl)-GGFLRRPQ-(N-(2,4-dinitrophenyl)ethylenediamine) (pH 7.4. 37°C); Sus scrofa [Oliveira 2002]
- 0.0012 mM for (o-aminobenzoyl)-IFSPFRQ-(N-(2,4-dinitrophenyl)ethylenediamine) (pH 7.4, 37°C); Sus scrofa [Oliveira 2001b]
- 0.0012 mM for Abz-GFSyFRQEDDnp (pH 7.4, 37°C, recombinant GST-tagged mutant G608A); Rattus norvegicus [Machado 2007]
- 0.0013 mM for (o-aminobenzoyl)-GFSHFRQ-(N-(2,4-dinitrophenyl)ethylenediamine) (pH 7.4, 37°C); Sus scrofa [Oliveira 2001b]
- 0.0013 mM for (o-aminobenzoyl)-GFSNFRQ-(N-(2,4-dinitrophenyl)ethylenediamine) (pH 7.4, 37°C); Sus scrofa [Oliveira 2001b]
- 0.0013 mM for (o-aminobenzoyl)-GFSPQRQ-(N-(2,4-dinitrophenyl)ethylenediamine) (pH 7.4, 37°C); Sus scrofa [Oliveira 2001b]
- 0.0013 mM for (o-aminobenzoyl)-GRSPFRQ-(N-(2,4-dinitrophenyl)ethylenediamine) (pH 7.4, 37°C); Sus scrofa [Oliveira 2001b]
- 0.0013 mM for (o-aminobenzoyl)-NFSPFRQ-(N-(2,4-dinitrophenyl)ethylenediamine) (pH 7.4, 37°C); Sus scrofa [Oliveira 2001b]
- 0.0013 mM for Abz-GFSRFRQEDDnp (pH 7.4, 37°C, recombinant GST-tagged wild-type enzyme); Rattus norvegicus [Machado 2007]
- 0.00138 mM for (o-aminobenzoyl)-NKARRPQ-(N-(2,4-dinitrophenyl)ethylenediamine) (pH 8.0, 37°C, hydrolysis of R-R bond); Sus scrofa [Oliveira 2001a]
- 0.0014 mM for (o-aminobenzoyl)-AFSPFRQ-(N-(2,4-dinitrophenyl)ethylenediamine) (pH 7.4, 37°C); Sus scrofa [Oliveira 2001b]
- 0.0014 mM for (o-aminobenzoyl)-GFSPFRL-(N-(2,4-dinitrophenyl)ethylenediamine) (pH 7.4, 37°C); Sus scrofa [Oliveira 2001b]
- 0.0015 mM for (o-aminobenzoyl)-GFSFFRQ-(N-(2,4-dinitrophenyl)ethylenediamine) (pH 7.4, 37°C); Sus scrofa [Oliveira 2001b]
- 0.0015 mM for (o-aminobenzoyl)-GGFLRRNQ-(N-(2,4-dinitrophenyl)ethylenediamine) (pH 7.4. 37°C); Sus scrofa [Oliveira 2002]
- 0.0015 mM for Abz-GFSFFRQEDDnp (pH 7.4, 37°C, recombinant GST-tagged wild-type enzyme); Rattus norvegicus [Machado 2007]
- 0.0016 mM for (o-aminobenzoyl)-GFSXFRQ-(N-(2,4-dinitrophenyl)ethylenediamine) (pH 7.4, 37°C); Sus scrofa [Oliveira 2001b]
- 0.0016 mM for Abz-GFSQFRQEDDnp (pH 7.4, 37°C, recombinant GST-tagged wild-type enzyme); Rattus norvegicus [Machado 2007]
- 0.0017 mM for (o-aminobenzoyl)-GFSPFRP-(N-(2,4-dinitrophenyl)ethylenediamine) (pH 7.4, 37°C); Sus scrofa [Oliveira 2001b]
- 0.0017 mM for (o-aminobenzoyl)-GGFLRRHQ-(N-(2,4-dinitrophenyl)ethylenediamine) (pH 7.4. 37°C); Sus scrofa [Oliveira 2002]
- 0.0017 mM for (o-aminobenzoyl)-LFSPFRQ-(N-(2,4-dinitrophenyl)ethylenediamine) (pH 7.4, 37°C); Sus scrofa [Oliveira 2001b]
- 0.0018 mM for (o-aminobenzoyl)-GFSDFRQ-(N-(2,4-dinitrophenyl)ethylenediamine) (pH 7.4, 37°C); Sus scrofa [Oliveira 2001b]
- 0.0018 mM for (o-aminobenzoyl)-GFSLFRQ-(N-(2,4-dinitrophenyl)ethylenediamine) (pH 7.4, 37°C); Sus scrofa [Oliveira 2001b]
- 0.0018 mM for (o-aminobenzoyl)-GGFLRRIQ-(N-(2,4-dinitrophenyl)ethylenediamine) (pH 7.4. 37°C); Sus scrofa [Oliveira 2002]
- 0.0018 mM for Abz-GFSHFRQEDDnp (pH 7.4, 37°C, recombinant GST-tagged wild-type enzyme); Rattus norvegicus [Machado 2007]
- 0.0018 mM for Abz-GFSLFRQEDDnp (pH 7.4, 37°C, recombinant GST-tagged wild-type enzyme); Rattus norvegicus [Machado 2007]
- 0.0019 mM for (o-aminobenzoyl)-GGFLRREQ-(N-(2,4-dinitrophenyl)ethylenediamine) (pH 7.4. 37°C); Sus scrofa [Oliveira 2002]
- 0.0019 mM for Abz-GFSLFRQEDDnp (pH 7.4, 37°C, recombinant GST-tagged mutant G608A); Rattus norvegicus [Machado 2007]
- 0.0019 mM for Abz-GFSRFRQEDDnp (pH 7.4, 37°C, recombinant GST-tagged mutant Y606F); Rattus norvegicus [Machado 2007]
- 0.002 mM for (7-methoxycoumarin-4-yl)acetyl-Gly-Gly-Phe-Ile-Arg-Arg-Ala-Lys-dinitrophenyl; Rattus norvegicus [Serizawa 1995]
- 0.002 mM for (o-aminobenzoyl)-GFQPFRQ-(N-(2,4-dinitrophenyl)ethylenediamine) (pH 7.4, 37°C); Sus scrofa [Oliveira 2001b]
- 0.002 mM for (o-aminobenzoyl)-GFSPFFQ-(N-(2,4-dinitrophenyl)ethylenediamine) (pH 7.4, 37°C); Sus scrofa [Oliveira 2001b]
- 0.002 mM for neurotensin (recombinant wild-type enzyme, pH 7.5, 37°C); Rattus norvegicus [Lim 2007]
- 0.0021 mM for (o-aminobenzoyl)-GGFLRRVQ-(N-(2,4-dinitrophenyl)ethylenediamine) (pH 7.4. 37°C); Sus scrofa [Oliveira 2002]
- 0.0022 mM for (7-methoxycoumarin-4-yl)acetyl-Gly-Gly-Phe-Ile-Arg-Arg-Ala-Lys-dinitrophenyl; Rattus norvegicus [Barrett 1995]
- 0.0022 mM for (o-aminobenzoyl)-GGFLRRV-(N-(2,4-dinitrophenyl)ethylenediamine) (pH 7.4. 37°C); Sus scrofa [Oliveira 2002]
- 0.0022 mM for Abz-GFSWFRQEDDnp (pH 7.4, 37°C, recombinant GST-tagged mutant Y606A); Rattus norvegicus [Machado 2007]
- 0.0023 mM for (o-aminobenzoyl)-DFSPFRQ-(N-(2,4-dinitrophenyl)ethylenediamine) (pH 7.4, 37°C); Sus scrofa [Oliveira 2001b]
- 0.0023 mM for (o-aminobenzoyl)-GASPFRQ-(N-(2,4-dinitrophenyl)ethylenediamine) (pH 7.4, 37°C); Sus scrofa [Oliveira 2001b]
- 0.0023 mM for (o-aminobenzoyl)-GGFLRRRQ-(N-(2,4-dinitrophenyl)ethylenediamine) (pH 7.4. 37°C); Sus scrofa [Oliveira 2002]
- 0.0024 mM for (o-aminobenzoyl)-GFSPFHQ-(N-(2,4-dinitrophenyl)ethylenediamine) (pH 7.4, 37°C); Sus scrofa [Oliveira 2001b]
- 0.0024 mM for (o-aminobenzoyl)-GFSPLRQ-(N-(2,4-dinitrophenyl)ethylenediamine) (pH 7.4, 37°C); Sus scrofa [Oliveira 2001b]
- 0.0024 mM for (o-aminobenzoyl)-GFSQFRQ-(N-(2,4-dinitrophenyl)ethylenediamine) (pH 7.4, 37°C); Sus scrofa [Oliveira 2001b]
- 0.0024 mM for Abz-GFSEFRQEDDnp (pH 7.4, 37°C, recombinant GST-tagged wild-type enzyme); Rattus norvegicus [Machado 2007]
- 0.0025 mM for (o-aminobenzoyl)-GHSPFRQ-(N-(2,4-dinitrophenyl)ethylenediamine) (pH 7.4, 37°C); Sus scrofa [Oliveira 2001b]
- 0.0025 mM for Abz-GFSFFRQEDDnp (pH 7.4, 37°C, recombinant GST-tagged mutant G608A); Rattus norvegicus [Machado 2007]
- 0.0026 mM for Abz-GFSRFRQEDDnp (pH 7.4, 37°C, recombinant GST-tagged mutant Y606A); Rattus norvegicus [Machado 2007]
- 0.0026 mM for neurotensin; Rattus norvegicus [Checler 1986]
- 0.0029 mM for Abz-GFSWFRQEDDnp (pH 7.4, 37°C, recombinant GST-tagged mutant G608A); Rattus norvegicus [Machado 2007]
- 0.00295 mM for neurotensin (recombinant mutant R470E/T499R, pH 7.5, 37°C); Rattus norvegicus [Lim 2007]
- 0.003 mM for (o-aminobenzoyl)-GFSEFRQ-(N-(2,4-dinitrophenyl)ethylenediamine) (pH 7.4, 37°C); Sus scrofa [Oliveira 2001b]
- 0.0031 mM for (o-aminobenzoyl)-GFEPFRQ-(N-(2,4-dinitrophenyl)ethylenediamine) (pH 7.4, 37°C); Sus scrofa [Oliveira 2001b]
- 0.0031 mM for 2-aminobenzoyl-GFSPFRQ-(N-2,4-dinitrophenyl)ethylenediamine (pH 7.4, 37°C, recombinant GST-tagged mutant Y606A); Rattus norvegicus [Machado 2007]
- 0.0032 mM for (o-aminobenzoyl)-GFSPDRQ-(N-(2,4-dinitrophenyl)ethylenediamine) (pH 7.4, 37°C); Sus scrofa [Oliveira 2001b]
- 0.0033 mM for (o-aminobenzoyl)-GFSPFNQ-(N-(2,4-dinitrophenyl)ethylenediamine) (pH 7.4, 37°C); Sus scrofa [Oliveira 2001b]
- 0.0033 mM for (o-aminobenzoyl)-GGFLRRDQ-(N-(2,4-dinitrophenyl)ethylenediamine) (pH 7.4. 37°C); Sus scrofa [Oliveira 2002]
- 0.0033 mM for (o-aminobenzoyl)-KPRRPQ-(N-(2,4-dinitrophenyl)ethylenediamine) (pH 8.0, 37°C, hydrolysis of R-R bond); Sus scrofa [Oliveira 2001a]
- 0.0037 mM for (o-aminobenzoyl)-GFPPFRQ-(N-(2,4-dinitrophenyl)ethylenediamine) (pH 7.4, 37°C); Sus scrofa [Oliveira 2001b]
- 0.0038 mM for Abz-GFSyFRQEDDnp (pH 7.4, 37°C, recombinant GST-tagged mutant Y606F); Rattus norvegicus [Machado 2007]
- 0.0043 mM for (7-methoxycoumarin-4-yl)acetyl-Gly-Gly-Phe-Leu-Arg-Arg-Ala-Lys-dinitrophenyl; Rattus norvegicus [Barrett 1995, Serizawa 1995]
- 0.0047 mM for (o-aminobenzoyl)-GISPFRQ-(N-(2,4-dinitrophenyl)ethylenediamine) (pH 7.4, 37°C); Sus scrofa [Oliveira 2001b]
- 0.0048 mM for Abz-GFSIFRQEDDnp (pH 7.4, 37°C, recombinant GST-tagged mutant Y606F); Rattus norvegicus [Machado 2007]
- 0.0048 mM for Abz-GFSLFRQEDDnp (pH 7.4, 37°C, recombinant GST-tagged mutant Y606F); Rattus norvegicus [Machado 2007]
- 0.005 mM for Abz-GFSEFRQEDDnp (pH 7.4, 37°C, recombinant GST-tagged mutant Y606F); Rattus norvegicus [Machado 2007]
- 0.0053 mM for Abz-GFSEFRQEDDnp (pH 7.4, 37°C, recombinant GST-tagged mutant Y606A); Rattus norvegicus [Machado 2007]
- 0.0054 mM for Abz-GFSQFRQEDDnp (pH 7.4, 37°C, recombinant GST-tagged mutant G608A); Rattus norvegicus [Machado 2007]
- 0.0056 mM for (o-aminobenzoyl)-GFSPFLQ-(N-(2,4-dinitrophenyl)ethylenediamine) (pH 7.4, 37°C); Sus scrofa [Oliveira 2001b]
- 0.0056 mM for Abz-GFSSFRQEDDnp (pH 7.4, 37°C, recombinant GST-tagged mutant G608A); Rattus norvegicus [Machado 2007]
- 0.0058 mM for (o-aminobenzoyl)-ENKPRRPQ-(N-(2,4-dinitrophenyl)ethylenediamine) (pH 8.0, 37°C, hydrolysis of R-R bond); Sus scrofa [Oliveira 2001a]
- 0.0058 mM for (o-aminobenzoyl)-GSSPFRQ-(N-(2,4-dinitrophenyl)ethylenediamine) (pH 7.4, 37°C); Sus scrofa [Oliveira 2001b]
- 0.0058 mM for Abz-GFSAFRQEDDnp (pH 7.4, 37°C, recombinant GST-tagged mutant Y606F); Rattus norvegicus [Machado 2007]
- 0.0059 mM for (o-aminobenzoyl)-GLSPFRQ-(N-(2,4-dinitrophenyl)ethylenediamine) (pH 7.4, 37°C); Sus scrofa [Oliveira 2001b]
- 0.0059 mM for Abz-GFSHFRQEDDnp (pH 7.4, 37°C, recombinant GST-tagged mutant G608A); Rattus norvegicus [Machado 2007]
- 0.006 mM for Abz-GFSWFRQEDDnp (pH 7.4, 37°C, recombinant GST-tagged mutant Y606F); Rattus norvegicus [Machado 2007]
- 0.0061 mM for (o-aminobenzoyl)-GFSPFQQ-(N-(2,4-dinitrophenyl)ethylenediamine) (pH 7.4, 37°C); Sus scrofa [Oliveira 2001b]
- 0.0061 mM for Abz-GFSLFRQEDDnp (pH 7.4, 37°C, recombinant GST-tagged mutant Y606A); Rattus norvegicus [Machado 2007]
- 0.0063 mM for (o-aminobenzoyl)-GPSPFRQ-(N-(2,4-dinitrophenyl)ethylenediamine) (pH 7.4, 37°C); Sus scrofa [Oliveira 2001b]
- 0.0065 mM for Abz-GFSyFRQEDDnp (pH 7.4, 37°C, recombinant GST-tagged mutant Y606A); Rattus norvegicus [Machado 2007]
- 0.0068 mM for (o-aminobenzoyl)-GQSPFRQ-(N-(2,4-dinitrophenyl)ethylenediamine) (pH 7.4, 37°C); Sus scrofa [Oliveira 2001b]
- 0.007 mM for pGlu-Leu-Tyr-Glu-Asn-Lys-Pro-Arg-Arg-Pro-Tyr-Ile-Leu; Homo sapiens [Krause 1997]
- 0.007 mM for Tyr-Gly-Gly-Phe-Leu-Arg-Arg-Ile; Rattus norvegicus [Rodd 1995]
- 0.0074 mM for Abz-GFSSFRQEDDnp (pH 7.4, 37°C, recombinant GST-tagged mutant Y606A); Rattus norvegicus [Machado 2007]
- 0.0074 mM for Abz-GFSSFRQEDDnp (pH 7.4, 37°C, recombinant GST-tagged mutant Y606F); Rattus norvegicus [Machado 2007]
- 0.0075 mM for (o-aminobenzoyl)-GNSPFRQ-(N-(2,4-dinitrophenyl)ethylenediamine) (pH 7.4, 37°C); Sus scrofa [Oliveira 2001b]
- 0.0078 mM for Abz-GFSAFRQEDDnp (pH 7.4, 37°C, recombinant GST-tagged mutant Y606A); Rattus norvegicus [Machado 2007]
- 0.0083 mM for Abz-GFSRFRQEDDnp (pH 7.4, 37°C, recombinant GST-tagged mutant G608A); Rattus norvegicus [Machado 2007]
- 0.0096 mM for Abz-GFSQFRQEDDnp (pH 7.4, 37°C, recombinant GST-tagged mutant Y606F); Rattus norvegicus [Machado 2007]
- 0.0096 mM for Abz-GFSyFRQEDDnp (pH 7.4, 37°C, recombinant GST-tagged wild-type enzyme); Rattus norvegicus [Machado 2007]
- 0.0098 mM for Abz-GFSFFRQEDDnp (pH 7.4, 37°C, recombinant GST-tagged mutant Y606F); Rattus norvegicus [Machado 2007]
- 0.0101 mM for Abz-GFSFFRQEDDnp (pH 7.4, 37°C, recombinant GST-tagged mutant Y606A); Rattus norvegicus [Machado 2007]
- 0.0104 mM for Abz-GFSHFRQEDDnp (pH 7.4, 37°C, recombinant GST-tagged mutant Y606F); Rattus norvegicus [Machado 2007]
- 0.0106 mM for Abz-GFSHFRQEDDnp (pH 7.4, 37°C, recombinant GST-tagged mutant Y606A); Rattus norvegicus [Machado 2007]
- 0.0111 mM for (o-aminobenzoyl)-GFSSFRQ-(N-(2,4-dinitrophenyl)ethylenediamine) (pH 7.4, 37°C); Sus scrofa [Oliveira 2001b]
- 0.0111 mM for Abz-GFSSFRQEDDnp (pH 7.4, 37°C, recombinant GST-tagged wild-type enzyme); Rattus norvegicus [Machado 2007]
- 0.013 mM for Tyr-Gly-Gly-Phe-Leu-Arg-Arg-Ile-Arg; Rattus norvegicus [Rodd 1995]
- 0.021 mM for Abz-GFSQFRQEDDnp (pH 7.4, 37°C, recombinant GST-tagged mutant Y606A); Rattus norvegicus [Machado 2007]
- 0.0318 mM for (o-aminobenzoyl)-GESPFRQ-(N-(2,4-dinitrophenyl)ethylenediamine) (pH 7.4, 37°C); Sus scrofa [Oliveira 2001b]
- 0.041 mM for Tyr-Gly-Gly-Phe-Leu-Arg-Arg; Rattus norvegicus [Rodd 1995]
- 0.0498 mM for 7-methoxycoumarin-3-carboxylyl-Pro-Leu-Gly-Pro-Lys-dinitrophenyl; Rattus norvegicus [Serizawa 1995]
- 0.0498 mM for 7-methoxycoumarin-3-carboxylyl-Pro-Leu-Gly-Pro-Lys-dinitrophenyl (abvove); Rattus norvegicus [Barrett 1995]
- 0.05 mM for dinitrophenyl-Pro-Leu-Gly-Pro-Trp-D-Lys; Rattus norvegicus [Barrett 1995]
- 0.0684 mM for (o-aminobenzoyl)-GDSPFRQ-(N-(2,4-dinitrophenyl)ethylenediamine) (pH 7.4, 37°C); Sus scrofa [Oliveira 2001b]
- 0.085 mM for Tyr-Gly-Gly-Phe-Leu-Arg; Rattus norvegicus [Rodd 1995]
- 14 mM for (7-methoxy-coumarin-4-yl)acetyl-RPKPVE-Nva-WRK(2,4-dinitrophenyl)-NH2 (wild-type, 37°C); Rattus norvegicus [Kadonosono 2008]
- 19 mM for (7-methoxy-coumarin-4-yl)acetyl-RPKPYA-Nva-WMK(2,4-dinitrophenyl)-NH2 (mutant Y610L, 37°C); Rattus norvegicus [Kadonosono 2008]
- 6 mM for (7-methoxy-coumarin-4-yl)acetyl-RPKPVE-Nva-WRK(2,4-dinitrophenyl)-NH2 (mutant Y610L, 37°C); Rattus norvegicus [Kadonosono 2008]
- 7.7 mM for (7-methoxy-coumarin-4-yl)acetyl-RPKPYA-Nva-WMK(2,4-dinitrophenyl)-NH2 (wild-type, 37°C); Rattus norvegicus [Kadonosono 2008]

References:
[Dahms 1992] Dahms, P.; Mentlein, R. Purification of the main somatostatin-degrading proteases from rat and pig brains, their action on other neuropeptides, and their identification as endopeptidases 24.15 and 24.16 (1992), Eur. J. Biochem., 208, 145-154.
[Rioli 1998] Rioli, V.; Kato, A.; Portaro, F.C.V.; Cury, G.K.; te Kaat, K.; Vincent, B.; Checler, F.; Camargo, A.C.M.; Glucksman, M.J.; Roberts, J.L.; Hirose, S.; Ferro, E.S. Neuropeptide specificity and inhibition of recombinant isoforms of the endopeptidase 3.4.24.16 family: comparison with the related recombinant endopeptidase 3.4.24.15 (1998), Biochem. Biophys. Res. Commun., 250, 5-11.
[Barrett 1995] Barrett, A.J.; Brown, M.A.; Dando, P.M.; Knight, C.G.; McKie, N.; Rawlings, N.D.; Serizawa, A. Thimet oligopeptidase and oligopeptidase M or neurolysin (1995), Methods Enzymol., 248, 529-556.
[Checler 1986] Checler, F.; Vincent, J.P.; Kitabgi, P. Purification and characterization of a novel neurotensin-degrading peptidase from rat brain synaptic membranes (1986), J. Biol. Chem., 261, 11274-11281.
[Barelli 1988] Barelli, H.; Vincent, J.P.; Checler, F. Peripheral inactivation of neurotensin. Isolation and characterization of a metallopeptidase from rat ileum (1988), Eur. J. Biochem., 175, 481-489.
[Vincent 1996a] Vincent, B.; Vincent, J.P.; Checler, F. Purification and characterization of human endopeptidase 3.4.24.16. Comparison with the porcine counterpart indicates a unique cleavage site on neurotensin (1996), Brain Res., 709, 51-58.
[Krause 1997] Krause, D.R.; Piva, T.J.; Brown, S.B.; Ellem, K.A.O. Characterization and localization of mitochondrial oligopeptidase (MOP) (EC 3.4.24.16) activity in the human cervical adenocarcinoma cell line HeLa (1997), J. Cell. Biochem., 66, 297-308.
[Rodd 1995] Rodd, D.; Hersh, L.B. Endopeptidase 24.16B. A new variant of endopeptidase 24.16 (1995), J. Biol. Chem., 270, 10056-10061.
[Dauch 1991] Dauch, P.; Vincent, J.P.; Checler, F. Specific inhibition of endopeptidase 24.16 by dipeptides (1991), Eur. J. Biochem., 202, 269-276.
[Checler 1993] Checler, F.; Barelli, H.; Dauch, P.; Vincent, B.; Dive, V.; Beaudet, A.; Daniel, E.E.; Fox-Threlkeld, J.E.T.; Masuo, Y.; Vincent, J.P. Recent advances on endopeptidase-3.4.24.16 (1993), Biochem. Soc. Trans., 21, 692-697.
[Barelli 1994] Barelli, H.; Fox-Threlkeld, J.E.T.; Dive, V.; Daniel, E.E.; Vincent, J.P.; Checler, F. Role of endopeptidase 3.4.24.16 in the catabolism of neurotensin, in vivo, in the vascularly perfused dog ileum (1994), Br. J. Pharmacol., 112, 127-132.
[Vincent 1997] Vincent, B.; Dauch, P.; Vincent J.P.; Checler, F. Stably transfected human cells overexpressing rat brain endopeptidase 3.4.24.16: biochemical characterization of the activity and expression of soluble and membrane-associated counterparts (1997), J. Neurochem., 68, 837-845.
[Serizawa 1995] Serizawa, A.; Dando, P.M.; Barrett, A.J. Characterization of a mitochondrial metallopeptidase reveals neurolysin as a homologue of thimet oligopeptidase (1995), J. Biol. Chem., 276, 2092-2098.
[Dauch 1995] Dauch, P.; Vincent, J.P.; Checler, F. Molecular cloning and expression of rat brain endopeptidase 3.4.24.16 (1995), J. Biol. Chem., 270, 27266-27271.
[Barelli 1993] Barelli, H.; Vincent, J.P.; Checler, F. Rat kidney endopeptidase 24.16. Purification, physico-chemical characteristics and differential specificity towards opiates, tachykinins and neurotensin-related peptides (1993), Eur. J. Biochem., 211, 79-90.
[Oliveira 2001a] Oliveira, V.; Campos, M.; Hemerly, J.P.; Ferro, E.S.; Camargo, A.C.; Juliano, M.A.; Juliano, L. Selective neurotensin-derived internally quenched fluorogenic substrates for neurolysin (EC 3.4.24.16): comparison with thimet oligopeptidase (EC 3.4.24.15) and neprilysin (EC 3.4.24.11) (2001), Anal. Biochem., 292, 257-265.
[Oliveira 2001b] Oliveira, V.; Campos, M.; Melo, R.L.; Ferro, E.S.; Camargo, A.C.; Juliano, M.A.; Juliano, L. Substrate specificity characterization of recombinant metallo oligo-peptidases thimet oligopeptidase and neurolysin (2001), Biochemistry, 40, 4417-4425.
[Oliveira 2002] Oliveira, V.; Gatti, R.; Rioli, V.; Ferro, E.S.; Spisni, A.; Camargo, A.C.; Juliano, M.A.; Juliano, L. Temperature and salts effects on the peptidase activities of the recombinant metallooligopeptidases neurolysin and thimet oligopeptidase (2002), Eur. J. Biochem., 269, 4326-4334.
[Rioli 2003] Rioli, V.; Gozzo, F.C.; Heimann, A.S.; Linardi, A.; Krieger, J.E.; Shida, C.S.; Almeida, P.C.; Hyslop, S.; Eberlin, M.N.; Ferro, E.S. Novel natural peptide substrates for endopeptidase 24.15, neurolysin, and angiotensin-converting enzyme (2003), J. Biol. Chem., 278, 8547-8555.
[Cotter 2004] Cotter, E.J.; von Offenberg Sweeney, N.; Coen, P.M.; Birney, Y.A.; Glucksman, M.J.; Cahill, P.A.; Cummins, P.M. Regulation of endopeptidases EC3.4.24.15 and EC3.4.24.16 in vascular endothelial cells by cyclic strain: role of Gi protein signaling (2004), Arterioscler. Thromb. Vasc. Biol., 24, 457-463.
[Machado 2006] Machado, M.F.; Cunha, F.M.; Berti, D.A.; Heimann, A.S.; Klitzke, C.F.; Rioli, V.; Oliveira, V.; Ferro, E.S. Substrate phosphorylation affects degradation and interaction to endopeptidase 24.15, neurolysin, and angiotensin-converting enzyme (2006), Biochem. Biophys. Res. Commun., 339, 520-525.
[Barrett 2004] Barrett, A.J.; Dando, P.M. Neurolysin (2004), Handbook of Proteolytic Enzymes(Barrett,A. J. ,Rawlings,N. D. ,Woessner,J. F. ,Eds. )Academic Press, 1, 356-360.
[Jeske 2006] Jeske, N.A.; Berg, K.A.; Cousins, J.C.; Ferro, E.S.; Clarke, W.P.; Glucksman, M.J.; Roberts, J.L. Modulation of bradykinin signaling by EP24.15 and EP24.16 in cultured trigeminal ganglia (2006), J. Neurochem., 97, 13-21.
[Kadonosono 2007a] Kadonosono, T.; Kato, M.; Ueda, M. Metallopeptidase, neurolysin, as a novel molecular tool for analysis of properties of cancer-producing matrix metalloproteinases-2 and -9 (2007), Appl. Microbiol. Biotechnol., 75, 1285-1291.
[Machado 2007] Machado, M.F.; Rioli, V.; Dalio, F.M.; Castro, L.M.; Juliano, M.A.; Tersariol, I.L.; Ferro, E.S.; Juliano, L.; Oliveira, V. The role of Tyr605 and Ala607 of thimet oligopeptidase and Tyr606 and Gly608 of neurolysin in substrate hydrolysis and inhibitor binding (2007), Biochem. J., 404, 279-288.
[Lim 2007] Lim, E.J.; Sampath, S.; Coll-Rodriguez, J.; Schmidt, J.; Ray, K.; Rodgers, D.W. Swapping the substrate specificities of the neuropeptidases neurolysin and thimet oligopeptidase (2007), J. Biol. Chem., 282, 9722-9732.
[Paschoalin 2007] Paschoalin, T.; Carmona, A.K.; Rodrigues, E.G.; Oliveira, V.; Monteiro, H.P.; Juliano, M.A.; Juliano, L.; Travassos, L.R. Characterization of thimet oligopeptidase and neurolysin activities in B16F10-Nex2 tumor cells and their involvement in angiogenesis and tumor growth (2007), Mol. Cancer, 6, 44.
[Kitabgi 2006] Kitabgi, P. Inactivation of neurotensin and neuromedin N by Zn metallopeptidases (2006), Peptides, 27, 2515-2522.
[Kadonosono 2008] Kadonosono, T.; Kato-Murai, M.; Ueda, M. Alteration of substrate specificity of rat neurolysin from matrix metalloproteinase-2/9-type to -3-type specificity by comprehensive mutation (2008), Protein Eng. Des. Sel., 21, 507-513.
[Lorenzon 2010] Lorenzon, R.Z.; Cunha, C.E.; Marcondes, M.F.; Machado, M.F.; Juliano, M.A.; Oliveira, V.; Travassos, L.R.; Paschoalin, T.; Carmona, A.K. Kinetic characterization of the Escherichia coli oligopeptidase A (OpdA) and the role of the Tyr(607) residue (2010), Arch. Biochem. Biophys., 500, 131-136.
[Hines 2014] Hines, C.S.; Ray, K.; Schmidt, J.J.; Xiong, F.; Feenstra, R.W.; Pras-Raves, M.; de Moes, J.P.; Lange, J.H.; Melikishvili, M.; Fried, M.G.; Mortenson, P.; Charlton, M.; Patel, Y.; Courtney, S.M.; Kruse, C.G.; Rodgers, D.W. Allosteric inhibition of the neuropeptidase neurolysin (2014), J. Biol. Chem., 289, 35605-35619.
[Checler 2018] Checler, F.; Ferro, E.S. Neurolysin from initial detection to latest advances (2018), Neurochem. Res., 43, 2017-2024 .